# CTF18-RFC subcomplex

Organism: Homo sapiens

## Subunits
Chromosome transmission fidelity protein 18 homolog (CHTF18, UniProt Q8WVB6). Chromosome cohesion factor involved in sister chromatid cohesion and fidelity of chromosome transmission. Component of one of the cell nuclear antigen loader complexes, CTF18-replication factor C (CTF18-RFC), which consists of CTF18, CTF8, DCC1, RFC2, RFC3, RFC4 and RFC5. The CTF18-RFC complex binds to single-stranded and primed DNAs and has weak ATPase activity that is stimulated by the presence of primed DNA, replication protein A (RPA) and by proliferating cell nuclear antigen (PCNA). The CTF18-RFC complex catalyzes the ATP-dependent loading of PCNA onto primed and gapped DNA. It also interacts with and stimulates DNA polymerase POLH.
Replication factor C subunit 2 (RFC2, UniProt P35250). The elongation of primed DNA templates by DNA polymerase delta and epsilon requires the action of the accessory proteins proliferating cell nuclear antigen (PCNA) and activator 1. This subunit binds ATP (By similarity).
Replication factor C subunit 3 (RFC3, UniProt P40938). The elongation of primed DNA templates by DNA polymerase delta and epsilon requires the action of the accessory proteins proliferating cell nuclear antigen (PCNA) and activator 1.
Replication factor C subunit 4 (RFC4, UniProt P35249). The elongation of primed DNA templates by DNA polymerase delta and epsilon requires the action of the accessory proteins proliferating cell nuclear antigen (PCNA) and activator 1. This subunit may be involved in the elongation of the multiprimed DNA template.
Replication factor C subunit 5 (RFC5, UniProt P40937). The elongation of primed DNA templates by DNA polymerase delta and epsilon requires the action of the accessory proteins proliferating cell nuclear antigen (PCNA) and activator 1.